Pathway figure: Response mechanisms of deepwater rice (escape strategy) and Sub1A rice (quiescence strategy) to flooding stress
Paper: Molecular and hormonal regulation of plant responses to waterlogging stress: From fundamental mechanisms to potential strategies for engineering crop tolerance. Zhengyuan Xu, et al. Plant Commun. 2026 Jun 08;7(6). PMC13261673, F3

Caption: Response mechanisms of deepwater rice (escape strategy) and Sub1A rice (quiescence strategy) to flooding stress.Escape strategy (left): upon ethylene accumulation, the GA biosynthesis pathway is activated through ABA suppression, which relieves ABA-mediated repression of GA signaling, and through the upregulation of GA biosynthetic genes (e.g., SD1 and GA20ox2). This results in substantial accumulation of active GA (e.g., GA4), driving rapid internode elongation under flooding. Quiescence strategy (right): SUB1A protein inhibits ethylene and GA signaling pathways and promotes the accumulation of DELLA repressors (e.g., SLR1/SLRL1) of GA signaling, resulting in growth arrest of plants under flooding. This hormonal reconfiguration restricts starch catabolism and shoot elongation, preserving resources until floodwaters recede. The red arrow represents upregulation of the indicated genes. GA20ox, gibberellin 20-oxidase; SD1, semidwarf 1; SLR1/SLRL1, slender rice-1/SLR1 like-1; Sub1A, submergence 1A
